Reactions with no subsystem in Dolosigranulum pigrum (part 2 of 7)
Subsystem of iDPM21RW: Model of Dolosigranulum pigrum 83VPs KB5 (BioModels MODEL2012220003), a genome-scale metabolic model of Dolosigranulum pigrum. It holds 1032 reactions and 418 genes.

148. Lysophospholipase L1 (2-acylglycerophosphoethanolamine, n-C12:0) (periplasm)
   1-Acyl-sn-glycero-3-phosphoethanolamine (n-C12:0) + H2O => Dodecanoate (n-C12:0) + Sn-Glycero-3-phosphoethanolamine + H+  (periplasm)

149. Dodecanoate transport via proton symport
   Dodecanoate (n-C12:0) [periplasm] + H+ [periplasm] => Dodecanoate (n-C12:0) [cytosol] + H+ [cytosol]

150. 2-acyl-glycerophospho-glycerol acyltransferase (n-C12:0)
   2-Acyl-sn-glycero-3-phosphoglycerol (n-C12:0) + ATP + Dodecanoate (n-C12:0) => AMP + Phosphatidylglycerol (didodecanoyl, n-C12:0) + Diphosphate  (cytosol)

151. Phosphatidylglycerol transport via ABC system (n-C12:0, periplasm)
   ATP [cytosol] + H2O [cytosol] + Phosphatidylglycerol (didodecanoyl, n-C12:0) [cytosol] => ADP [cytosol] + H+ [cytosol] + Phosphate [cytosol] + Phosphatidylglycerol (didodecanoyl, n-C12:0) [periplasm]
   Genes: WP_143333084.1 or WP_143333430.1

152. Phospholipase A1 (phosphatidylglycerol, n-C12:0) (periplasm)
   H2O + Phosphatidylglycerol (didodecanoyl, n-C12:0) => 2-Acyl-sn-glycero-3-phosphoglycerol (n-C12:0) + Dodecanoate (n-C12:0) + H+  (periplasm)

153. 2-Acyl-sn-glycero-3-phosphoglycerol (n-C12:0) transporter via facilitated diffusion (periplasm)
   2-Acyl-sn-glycero-3-phosphoglycerol (n-C12:0) [periplasm] => 2-Acyl-sn-glycero-3-phosphoglycerol (n-C12:0) [cytosol]

154. Lysophospholipase L2 (2-acylglycerophosphoglycerol, n-C12:0)
   2-Acyl-sn-glycero-3-phosphoglycerol (n-C12:0) + H2O => Dodecanoate (n-C12:0) + Glycerophosphoglycerol + H+  (cytosol)

155. Acyl-[acyl-carrier-protein] synthetase  (n-C12:0), EC 6.2.1.
   Acyl carrier protein + ATP + Dodecanoate (n-C12:0) => AMP + Dodecanoyl-ACP (n-C12:0ACP) + Diphosphate  (cytosol)
   Genes: WP_004636558.1

156. 3-oxoacyl-[acyl-carrier-protein] synthase (n-C14:0), EC 2.3.1.86
   Dodecanoyl-ACP (n-C12:0ACP) + H+ + Malonyl-[acyl-carrier protein] => 3-Oxotetradecanoyl-[acyl-carrier protein] + Acyl carrier protein + CO2  (cytosol)
   Genes: WP_143333037.1

157. Acyl-[acyl-carrier-protein] synthetase (n-C14:0), EC 6.2.1.20
   Acyl carrier protein + ATP + Tetradecanoate (n-C14:0) => AMP + Myristoyl-ACP (n-C14:0ACP) + Diphosphate  (cytosol)
   Genes: WP_004636558.1

158. 3-oxoacyl-[acyl-carrier-protein] synthase (n-C16:0), EC 2.3.1.86
   H+ + Malonyl-[acyl-carrier protein] + Myristoyl-ACP (n-C14:0ACP) => 3-Oxohexadecanoyl-[acyl-carrier protein] + Acyl carrier protein + CO2  (cytosol)
   Genes: WP_143333037.1

159. Acyl-[acyl-carrier-protein] synthetase  (n-C14:1), EC 6.2.1.20
   Acyl carrier protein + ATP + Tetradecenoate (n-C14:1) => AMP + Diphosphate + Cis-tetradec-7-enoyl-[acyl-carrier protein] (n-C14:1)  (cytosol)
   Genes: WP_004636558.1

160. 3-oxoacyl-[acyl-carrier-protein] synthase (n-C16:1), EC 2.3.1.41
   H+ + Malonyl-[acyl-carrier protein] + Cis-tetradec-7-enoyl-[acyl-carrier protein] (n-C14:1) => 3-oxo-cis-palm-9-eoyl-[acyl-carrier protein] + Acyl carrier protein + CO2  (cytosol)
   Genes: WP_143333037.1

161. 3-oxoacyl-[acyl-carrier-protein] reductase (n-C16:1), EC 1.1.1.100
   3-oxo-cis-palm-9-eoyl-[acyl-carrier protein] + H+ + NADPH => (R)-3-hydroxy-cis-palm-9-eoyl-[acyl-carrier protein] + NADP+  (cytosol)
   Genes: WP_143332978.1 or WP_143333036.1 or WP_143333243.1

162. 3-hydroxyacyl-[acyl-carrier-protein] dehydratase (n-C16:1), EC 4.2.1.61
   (R)-3-hydroxy-cis-palm-9-eoyl-[acyl-carrier protein] => H2O + Trans-3-cis-9-palmitoleoyl-[acyl-carrier protein]  (cytosol)
   Genes: WP_077863164.1

163. Enoyl-[acyl-carrier-protein] reductase (NADH) (n-C16:1), EC 1.3.1.9
   H+ + NADH + Trans-3-cis-9-palmitoleoyl-[acyl-carrier protein] => Cis-hexadec-9-enoyl-[acyl-carrier protein] (n-C16:1) + NAD+  (cytosol)
   Genes: WP_143333035.1

164. 3-oxoacyl-[acyl-carrier-protein] synthase (n-C18:1), EC 2.3.1.179
   H+ + Cis-hexadec-9-enoyl-[acyl-carrier protein] (n-C16:1) + Malonyl-[acyl-carrier protein] => 3-oxo-cis-vacc-11-enoyl-[acyl-carrier protein] + Acyl carrier protein + CO2  (cytosol)
   Genes: WP_143333037.1

165. 3-oxoacyl-[acyl-carrier-protein] reductase (n-C18:1), EC 1.1.1.100
   3-oxo-cis-vacc-11-enoyl-[acyl-carrier protein] + H+ + NADPH => (R)-3-hydroxy-cis-vacc-11-enoyl-[acyl-carrier protein] + NADP+  (cytosol)
   Genes: WP_143332978.1 or WP_143333036.1 or WP_143333243.1

166. 3-hydroxyacyl-[acyl-carrier-protein] dehydratase (n-C18:1), EC 4.2.1.61
   (R)-3-hydroxy-cis-vacc-11-enoyl-[acyl-carrier protein] => H2O + Trans-3-cis-11-vacceoyl-[acyl-carrier protein]  (cytosol)
   Genes: WP_077863164.1

167. Enoyl-[acyl-carrier-protein] reductase (NADH) (n-C18:1), EC 1.3.1.9
   H+ + NADH + Trans-3-cis-11-vacceoyl-[acyl-carrier protein] => NAD+ + Cis-octadec-11-enoyl-[acyl-carrier protein] (n-C18:1)  (cytosol)
   Genes: WP_143333035.1

168. Acyl-(acyl carrier protein):phosphate acyltransferase (C18:1)
   H+ + Cis-octadec-11-enoyl-[acyl-carrier protein] (n-C18:1) + Phosphate => Acyl carrier protein + Octadecanoyl-phosphate (n-C18:1)  (cytosol)
   Genes: WP_004636558.1 or WP_143333292.1

169. Acyl-[acyl-carrier-protein] synthetase  (n-C16:0), EC 6.2.1.20
   Acyl carrier protein + ATP + Hexadecanoate (n-C16:0) => AMP + Palmitoyl-ACP (n-C16:0ACP) + Diphosphate  (cytosol)
   Genes: WP_004636558.1

170. 3-oxoacyl-[acyl-carrier-protein] synthase (n-C18:0), EC 2.3.1.41
   H+ + Malonyl-[acyl-carrier protein] + Palmitoyl-ACP (n-C16:0ACP) => 3-Oxooctadecanoyl-[acyl-carrier protein] + Acyl carrier protein + CO2  (cytosol)
   Genes: WP_143333037.1

171. 3-oxoacyl-[acyl-carrier-protein] reductase (n-C18:0), EC 1.1.1.100
   3-Oxooctadecanoyl-[acyl-carrier protein] + H+ + NADPH <=> (R)-3-Hydroxyoctadecanoyl-[acyl-carrier protein] + NADP+  (cytosol)
   Genes: WP_143332978.1 or WP_143333036.1 or WP_143333243.1

172. Acyl-[acyl-carrier-protein] synthetase  (n-C16:1)
   Acyl carrier protein + ATP + Hexadecenoate (n-C16:1) => AMP + Cis-hexadec-9-enoyl-[acyl-carrier protein] (n-C16:1) + Diphosphate  (cytosol)
   Genes: WP_004636558.1

173. Acyl-(acyl carrier protein):phosphate acyltransferase (C16:1)
   H+ + Cis-hexadec-9-enoyl-[acyl-carrier protein] (n-C16:1) + Phosphate => Acyl carrier protein + Hexadecanoyl-phosphate (n-C16:1)  (cytosol)
   Genes: WP_004636558.1 or WP_143333292.1

174. Acyl-[acyl-carrier-protein] synthetase  (n-C18:1)
   Acyl carrier protein + ATP + Octadecenoate (n-C18:1) => AMP + Cis-octadec-11-enoyl-[acyl-carrier protein] (n-C18:1) + Diphosphate  (cytosol)
   Genes: WP_004636558.1

175. 1-octadec-7-enoyl-sn-glycerol 3-phosphate O-acyltransferase (n-C18:1), EC 2.3.1.51
   1-octadec-11-enoyl-sn-glycerol 3-phosphate + Cis-octadec-11-enoyl-[acyl-carrier protein] (n-C18:1) => Acyl carrier protein + 1,2-dioctadec-11-enoyl-sn-glycerol 3-phosphate  (cytosol)

176. Acyl-[acyl-carrier-protein] synthetase  (n-C18:0), EC 6.2.1.20
   Acyl carrier protein + ATP + Octadecanoate (n-C18:0) => AMP + Octadecanoyl-ACP (n-C18:0ACP) + Diphosphate  (cytosol)
   Genes: WP_004636558.1

177. Acyl-(acyl carrier protein):phosphate acyltransferase (C18:0)
   H+ + Octadecanoyl-ACP (n-C18:0ACP) + Phosphate => Acyl carrier protein + Octadecanoyl-phosphate (n-C18:0)  (cytosol)
   Genes: WP_004636558.1 or WP_143333292.1

178. Acyl-[acyl-carrier-protein] synthetase  (n-C10:0), EC 6.2.1.20
   Acyl carrier protein + ATP + Decanoate (n-C10:0) => AMP + Decanoyl-ACP (n-C10:0ACP) + Diphosphate  (cytosol)
   Genes: WP_004636558.1

179. 3-oxoacyl-[acyl-carrier-protein] synthase (n-C12:0), EC 2.3.1.86
   Decanoyl-ACP (n-C10:0ACP) + H+ + Malonyl-[acyl-carrier protein] => 3-Oxododecanoyl-[acyl-carrier protein] + Acyl carrier protein + CO2  (cytosol)
   Genes: WP_143333037.1

180. Acyl-[acyl-carrier-protein] synthetase  (n-C8:0), EC 6.2.1.
   Acyl carrier protein + ATP + Octanoate (n-C8:0) => AMP + Octanoyl-ACP (n-C8:0ACP) + Diphosphate  (cytosol)
   Genes: WP_004636558.1

181. 3-oxoacyl-[acyl-carrier-protein] synthase (n-C10:0), EC 2.3.1.86
   H+ + Malonyl-[acyl-carrier protein] + Octanoyl-ACP (n-C8:0ACP) => 3-Oxodecanoyl-[acyl-carrier protein] + Acyl carrier protein + CO2  (cytosol)
   Genes: WP_143333037.1

182. octanoyl-[acp]:Glycine-cleavage-system-H N-octanoyltransferase
   Octanoyl-ACP (n-C8:0ACP) + GcvH protein, [Lipoyl-carrier protein]-L-lysine <=> [Glycine cleavage system H]-N6-octanoyl-L-lysine + Acyl carrier protein  (cytosol)
   Genes: WP_004634752.1

183. [glycine cleavage system H]-N6-lipoyl-L-lysine:[lipoyl-carrier protein]-L-lysine lipoyltransferase
   [Glycine cleavage system H]-N6-octanoyl-L-lysine + N-Lipoyl gcvh protein,Protein N6-(lipoyl)lysine <=> GcvH protein, [Lipoyl-carrier protein]-L-lysine + [Lipoyl-carrier protein E2]-N6-octanoyl-L-lysine [E2 protein]-N6-octanoyl-L-lysine  (cytosol)
   Genes: WP_004634752.1

184. [glycine cleavage system H]-L-lysine:(R)-lipoate ligase (AMP-forming)
   (R)-Lipoate + ATP + GcvH protein, [Lipoyl-carrier protein]-L-lysine => Lipoylprotein + 2 AMP + Diphosphate  (cytosol)
   Genes: WP_004634980.1

185. [lipoyl-carrier protein]-L-lysine:lipoate ligase (AMP-forming)
   GcvH protein, [Lipoyl-carrier protein]-L-lysine + ATP + (R)-Lipoate => N-Lipoyl gcvh protein,Protein N6-(lipoyl)lysine + AMP + Diphosphate  (cytosol)
   Genes: WP_004634980.1

186. Lipoate protein ligase 2
   Lipoyl-adenylate + N-Lipoyl gcvh protein,Protein N6-(lipoyl)lysine => GcvH N6-(lipoyl)lysine + AMP + 2 H+  (cytosol)
   Genes: WP_077862299.1 or WP_004636375.1

187. GcvH Lipoylation
   ATP + (R)-Lipoate + GcvH protein, [Lipoyl-carrier protein]-L-lysine => AMP + N-Lipoyl gcvh protein,Protein N6-(lipoyl)lysine  (cytosol)
   Genes: WP_077862299.1 or WP_004636375.1

188. Fatty acid biosynthesis (n-C12:0)
   Decanoyl-ACP (n-C10:0ACP) + 3 H+ + Malonyl-[acyl-carrier protein] + 2 NADPH => Acyl carrier protein + CO2 + Dodecanoyl-ACP (n-C12:0ACP) + H2O + 2 NADP+  (cytosol)
   Genes: WP_143333864.1 or (WP_143332978.1 and WP_143333864.1)

189. Acyl-(acyl carrier protein):phosphate acyltransferase (C12:0)
   Dodecanoyl-ACP (n-C12:0ACP) + H+ + Phosphate => Acyl carrier protein + Dodecanoly-phosphate (n-C12:0)  (cytosol)
   Genes: WP_004636558.1 or WP_143333292.1

190. Acyl-phosphate:glycerol-3-phosphate acyltransferase (C12:0)
   Dodecanoly-phosphate (n-C12:0) + Glycerol 3-phosphate => 1-dodecanoyl-sn-glycerol 3-phosphate + H+ + Phosphate  (cytosol)
   Genes: WP_004636169.1

191. 1-tetradecanoyl-sn-glycerol 3-phosphate O-acyltransferase (n-C12:0), EC 2.3.1.51
   1-dodecanoyl-sn-glycerol 3-phosphate + Dodecanoyl-ACP (n-C12:0ACP) => Acyl carrier protein + 1,2-didodecanoyl-sn-glycerol 3-phosphate  (cytosol)

192. CDP-diacylglycerol synthetase (n-C12:0), EC 2.7.7.41
   CTP + H+ + 1,2-didodecanoyl-sn-glycerol 3-phosphate => CDP-1,2-didodecanoylglycerol + Diphosphate  (cytosol)
   Genes: WP_143333477.1

193. Phosphatidylglycerol synthase (n-C12:0), EC 2.7.8.5
   CDP-1,2-didodecanoylglycerol + Glycerol 3-phosphate => CMP + H+ + Phosphatidylglycerophosphate (didodecanoyl, n-C12:0)  (cytosol)

194. Phosphatidylglycerophosphate transport via ABC system (n-C12:0, periplasm)
   ATP [cytosol] + H2O [cytosol] + Phosphatidylglycerophosphate (didodecanoyl, n-C12:0) [cytosol] => ADP [cytosol] + H+ [cytosol] + Phosphate [cytosol] + Phosphatidylglycerophosphate (didodecanoyl, n-C12:0) [periplasm]
   Genes: WP_143333084.1 or WP_143333430.1

195. Phosphatidylglycerol phosphate phosphatase (periplasm, n-C14:0), EC 3.1.3.27
   H2O + Phosphatidylglycerophosphate (didodecanoyl, n-C12:0) => Phosphatidylglycerol (didodecanoyl, n-C12:0) + Phosphate  (periplasm)

196. Phosphatidylglycerol phosphate phosphatase (n-C14:0) via phosphatase PAP2 family protein, EC 3.1.3.27
   H2O + Phosphatidylglycerophosphate (didodecanoyl, n-C12:0) => Phosphatidylglycerol (didodecanoyl, n-C12:0) + Phosphate  (cytosol)
   Genes: WP_004634540.1

197. Phosphatidate transport via ABC system (n-C12:0, periplasm)
   ATP [cytosol] + H2O [cytosol] + 1,2-didodecanoyl-sn-glycerol 3-phosphate [cytosol] => ADP [cytosol] + H+ [cytosol] + Phosphate [cytosol] + 1,2-didodecanoyl-sn-glycerol 3-phosphate [periplasm]
   Genes: WP_143333084.1 or WP_143333430.1

198. Phosphatidate phosphatase (periplasmic, n-C12:0)
   H2O + 1,2-didodecanoyl-sn-glycerol 3-phosphate => 1,2-Diacyl-sn-glycerol (didodecanoyl, n-C12:0) + Phosphate  (periplasm)

199. 1,2 diacylglycerol transport via flipping (periplasm to cytoplasm, n-C12:0)
   1,2-Diacyl-sn-glycerol (didodecanoyl, n-C12:0) [periplasm] => 1,2-Diacyl-sn-glycerol (didodecanoyl, n-C12:0) [cytosol]

200. Diacylglycerol kinase (n-C12:0)
   1,2-Diacyl-sn-glycerol (didodecanoyl, n-C12:0) + ATP => ADP + H+ + 1,2-didodecanoyl-sn-glycerol 3-phosphate  (cytosol)
   Genes: WP_111950342.1

201. Acylphosphatase (C12:0)
   Dodecanoly-phosphate (n-C12:0) + H2O => Dodecanoate (n-C12:0) + 2 H+ + Phosphate  (cytosol)
   Genes: WP_112791200.1

202. Endotoxin Synthesis (lauroyl transferase), EC 2.3.1.241
   Dodecanoyl-ACP (n-C12:0ACP) + KDO(2)-lipid IV(A) => Acyl carrier protein + KDO(2)-lipid IV(A) with laurate  (cytosol)

203. Endotoxin Synthesis (myristoyl transferase), EC 2.3.1.243
   KDO(2)-lipid IV(A) with laurate + Myristoyl-ACP (n-C14:0ACP) => Acyl carrier protein + KDO(2)-lipid (A)  (cytosol)

204. Lipid A transport via ABC system (periplasm)
   ATP [cytosol] + H2O [cytosol] + KDO(2)-lipid (A) [cytosol] => ADP [cytosol] + H+ [cytosol] + Phosphate [cytosol] + KDO(2)-lipid (A) [periplasm]
   Genes: WP_143333084.1 or WP_143333430.1

205. Lipid A transport via ABC system (periplasm to extracellular)
   ATP [cytosol] + H2O [cytosol] + KDO(2)-lipid (A) [periplasm] => ADP [cytosol] + H+ [cytosol] + Phosphate [cytosol] + KDO(2)-lipid (A) [extracellular space]
   Genes: WP_112779321.1

206. Phosphoethanolamine transferase (c-C16:1)
   KDO(2)-lipid (A) + Phosphatidylethanolamine (dioctadec-11-enoyl, n-C18:1) => 1,2-Diacyl-sn-glycerol (dioctadec-11-enoyl, n-C18:1) + Phosphoethanolamine KDO(2)-lipid (A)  (periplasm)

207. 1,2 diacylglycerol transport via flipping (periplasm to cytoplasm, n-C18:1)
   1,2-Diacyl-sn-glycerol (dioctadec-11-enoyl, n-C18:1) [periplasm] => 1,2-Diacyl-sn-glycerol (dioctadec-11-enoyl, n-C18:1) [cytosol]

208. Diacylglycerol kinase (n-C18:1)
   1,2-Diacyl-sn-glycerol (dioctadec-11-enoyl, n-C18:1) + ATP => ADP + H+ + 1,2-dioctadec-11-enoyl-sn-glycerol 3-phosphate  (cytosol)
   Genes: WP_111950342.1

209. CDP-diacylglycerol synthetase (n-C18:1), EC 2.7.7.41
   CTP + H+ + 1,2-dioctadec-11-enoyl-sn-glycerol 3-phosphate => CDP-1,2-dioctadec-11-enoylglycerol + Diphosphate  (cytosol)
   Genes: WP_143333477.1

210. Phosphatidylglycerol synthase (n-C18:1), EC 2.7.8.5
   CDP-1,2-dioctadec-11-enoylglycerol + Glycerol 3-phosphate => CMP + H+ + Phosphatidylglycerophosphate (dioctadec-11-enoyl, n-C18:1)  (cytosol)

211. Phosphatidylglycerophosphate transport via ABC system (n-C18:1, periplasm)
   ATP [cytosol] + H2O [cytosol] + Phosphatidylglycerophosphate (dioctadec-11-enoyl, n-C18:1) [cytosol] => ADP [cytosol] + H+ [cytosol] + Phosphate [cytosol] + Phosphatidylglycerophosphate (dioctadec-11-enoyl, n-C18:1) [periplasm]
   Genes: WP_143333084.1 or WP_143333430.1

212. Phosphatidylglycerol phosphate phosphatase (periplasm, n-C18:1), EC 3.1.3.27
   H2O + Phosphatidylglycerophosphate (dioctadec-11-enoyl, n-C18:1) => Phosphatidylglycerol (dioctadec-11-enoyl, n-C18:1) + Phosphate  (periplasm)

213. Phospholipase A1 (phosphatidylglycerol, n-C18:1) (periplasm)
   H2O + Phosphatidylglycerol (dioctadec-11-enoyl, n-C18:1) => 2-Acyl-sn-glycero-3-phosphoglycerol (n-C18:1) + H+ + Octadecenoate (n-C18:1)  (periplasm)

214. 2-Acyl-sn-glycero-3-phosphoglycerol (n-C18:1) transporter via facilitated diffusion (periplasm)
   2-Acyl-sn-glycero-3-phosphoglycerol (n-C18:1) [periplasm] => 2-Acyl-sn-glycero-3-phosphoglycerol (n-C18:1) [cytosol]

215. 2-acyl-glycerophospho-glycerol acyltransferase (n-C18:1)
   2-Acyl-sn-glycero-3-phosphoglycerol (n-C18:1) + ATP + Octadecenoate (n-C18:1) => AMP + Phosphatidylglycerol (dioctadec-11-enoyl, n-C18:1) + Diphosphate  (cytosol)

216. Phosphatidylglycerol transport via ABC system (n-C18:1, periplasm)
   ATP [cytosol] + H2O [cytosol] + Phosphatidylglycerol (dioctadec-11-enoyl, n-C18:1) [cytosol] => ADP [cytosol] + H+ [cytosol] + Phosphate [cytosol] + Phosphatidylglycerol (dioctadec-11-enoyl, n-C18:1) [periplasm]
   Genes: WP_143333084.1 or WP_143333430.1

217. Lysophospholipase L2 (2-acylglycerophosphoglycerol, n-C18:1)
   2-Acyl-sn-glycero-3-phosphoglycerol (n-C18:1) + H2O => Glycerophosphoglycerol + H+ + Octadecenoate (n-C18:1)  (cytosol)

218. Glycerophosphodiester phosphodiesterase (Glycerophosphoglycerol), EC 3.1.4.46
   Glycerophosphoglycerol + H2O => Glycerol + Glycerol 3-phosphate + H+  (cytosol)
   Genes: WP_143333256.1

219. Acyl-phosphate:glycerol-3-phosphate acyltransferase (C14:0)
   Glycerol 3-phosphate + Tetradecanoyl-phosphate (n-C14:0) => 1-tetradecanoyl-sn-glycerol 3-phosphate + H+ + Phosphate  (cytosol)
   Genes: WP_004636169.1

220. 1-tetradecanoyl-sn-glycerol 3-phosphate O-acyltransferase (n-C14:0), EC 2.3.1.51
   1-tetradecanoyl-sn-glycerol 3-phosphate + Myristoyl-ACP (n-C14:0ACP) => Acyl carrier protein + 1,2-ditetradecanoyl-sn-glycerol 3-phosphate  (cytosol)

221. CDP-diacylglycerol synthetase (n-C14:0), EC 2.7.7.41
   CTP + H+ + 1,2-ditetradecanoyl-sn-glycerol 3-phosphate => CDP-1,2-ditetradecanoylglycerol + Diphosphate  (cytosol)
   Genes: WP_143333477.1

222. Phosphatidylglycerol synthase (n-C14:0)
   CDP-1,2-ditetradecanoylglycerol + Glycerol 3-phosphate => CMP + H+ + Phosphatidylglycerophosphate (ditetradecanoyl, n-C14:0)  (cytosol)

223. Phosphatidylglycerophosphate transport via ABC system (n-C14:0, periplasm)
   ATP [cytosol] + H2O [cytosol] + Phosphatidylglycerophosphate (ditetradecanoyl, n-C14:0) [cytosol] => ADP [cytosol] + H+ [cytosol] + Phosphate [cytosol] + Phosphatidylglycerophosphate (ditetradecanoyl, n-C14:0) [periplasm]
   Genes: WP_143333084.1 or WP_143333430.1

224. Phosphatidylglycerol phosphate phosphatase (periplasm, n-C14:0)
   H2O + Phosphatidylglycerophosphate (ditetradecanoyl, n-C14:0) => Phosphatidylglycerol (ditetradecanoyl, n-C14:0) + Phosphate  (periplasm)

225. Phospholipase A1 (phosphatidylglycerol, n-C14:0) (periplasm)
   H2O + Phosphatidylglycerol (ditetradecanoyl, n-C14:0) => 2-Acyl-sn-glycero-3-phosphoglycerol (n-C14:0) + H+ + Tetradecanoate (n-C14:0)  (periplasm)

226. 2-Acyl-sn-glycero-3-phosphoglycerol (n-C14:0) transporter via facilitated diffusion (periplasm)
   2-Acyl-sn-glycero-3-phosphoglycerol (n-C14:0) [periplasm] => 2-Acyl-sn-glycero-3-phosphoglycerol (n-C14:0) [cytosol]

227. Lysophospholipase L2 (2-acylglycerophosphoglycerol, n-C14:0)
   2-Acyl-sn-glycero-3-phosphoglycerol (n-C14:0) + H2O => Glycerophosphoglycerol + H+ + Tetradecanoate (n-C14:0)  (cytosol)

228. 2-acyl-glycerophospho-ethanolamine acyltransferase (n-C14:0)
   2-Acyl-sn-glycero-3-phosphoethanolamine (n-C14:0) + ATP + Tetradecanoate (n-C14:0) => AMP + Phosphatidylethanolamine (ditetradecanoyl, n-C14:0) + Diphosphate  (cytosol)

229. Phosphatidylethanolamine transport via ABC system (n-C14:0, periplasm)
   ATP [cytosol] + H2O [cytosol] + Phosphatidylethanolamine (ditetradecanoyl, n-C14:0) [cytosol] => ADP [cytosol] + H+ [cytosol] + Phosphate [cytosol] + Phosphatidylethanolamine (ditetradecanoyl, n-C14:0) [periplasm]
   Genes: WP_143333084.1 or WP_143333430.1

230. Phospholipase A1 (phosphatidylethanolamine, n-C14:0) (periplasm)
   H2O + Phosphatidylethanolamine (ditetradecanoyl, n-C14:0) => 2-Acyl-sn-glycero-3-phosphoethanolamine (n-C14:0) + H+ + Tetradecanoate (n-C14:0)  (periplasm)

231. 2-Acyl-sn-glycero-3-phosphoethanolamine (n-C14:0) transporter via facilitated diffusion (periplasm)
   2-Acyl-sn-glycero-3-phosphoethanolamine (n-C14:0) [periplasm] => 2-Acyl-sn-glycero-3-phosphoethanolamine (n-C14:0) [cytosol]

232. Fatty-acid-CoA ligase (tetradecanoate transport via vectoral Co-A coupling)
   ATP [cytosol] + CoA [cytosol] + H+ [periplasm] + Tetradecanoate (n-C14:0) [periplasm] => AMP [cytosol] + H+ [cytosol] + Diphosphate [cytosol] + Tetradecanoyl-CoA (n-C14:0CoA) [cytosol]
   Genes: WP_112778780.1

233. Fatty-acid-CoA thioesterase (tetradecanoate), EC 3.1.2.2
   H2O + Tetradecanoyl-CoA (n-C14:0CoA) => CoA + H+ + Tetradecanoate (n-C14:0)  (cytosol)

234. Fatty acid  CoA ligase  tetradecanoate
   ATP + CoA + Tetradecanoate (n-C14:0) => AMP + Diphosphate + Tetradecanoyl-CoA (n-C14:0CoA)  (cytosol)
   Genes: WP_112778780.1

235. Tetradecanoate transport via proton symport
   H+ [periplasm] + Tetradecanoate (n-C14:0) [periplasm] => H+ [cytosol] + Tetradecanoate (n-C14:0) [cytosol]

236. Phosphatidylglycerol phosphate phosphatase (n-C14:0)
   H2O + Phosphatidylglycerophosphate (ditetradecanoyl, n-C14:0) => Phosphatidylglycerol (ditetradecanoyl, n-C14:0) + Phosphate  (cytosol)

237. Phosphatidylglycerol transport via ABC system (n-C14:0, periplasm)
   ATP [cytosol] + H2O [cytosol] + Phosphatidylglycerol (ditetradecanoyl, n-C14:0) [cytosol] => ADP [cytosol] + H+ [cytosol] + Phosphate [cytosol] + Phosphatidylglycerol (ditetradecanoyl, n-C14:0) [periplasm]
   Genes: WP_143333084.1 or WP_143333430.1

238. Phosphatidate transport via ABC system (n-C14:0, periplasm)
   ATP [cytosol] + H2O [cytosol] + 1,2-ditetradecanoyl-sn-glycerol 3-phosphate [cytosol] => ADP [cytosol] + H+ [cytosol] + Phosphate [cytosol] + 1,2-ditetradecanoyl-sn-glycerol 3-phosphate [periplasm]
   Genes: WP_143333084.1 or WP_143333430.1

239. Phosphatidate phosphatase (periplasmic, n-C14:0)
   H2O + 1,2-ditetradecanoyl-sn-glycerol 3-phosphate => 1,2-Diacyl-sn-glycerol (ditetradecanoyl, n-C14:0) + Phosphate  (periplasm)

240. 1,2 diacylglycerol transport via flipping (periplasm to cytoplasm, n-C14:0)
   1,2-Diacyl-sn-glycerol (ditetradecanoyl, n-C14:0) [periplasm] => 1,2-Diacyl-sn-glycerol (ditetradecanoyl, n-C14:0) [cytosol]

241. Diacylglycerol kinase (n-C14:0)
   1,2-Diacyl-sn-glycerol (ditetradecanoyl, n-C14:0) + ATP => ADP + H+ + 1,2-ditetradecanoyl-sn-glycerol 3-phosphate  (cytosol)
   Genes: WP_111950342.1

242. Acyl-phosphate:glycerol-3-phosphate acyltransferase (C14:1)
   Glycerol 3-phosphate + Tetradecanoyl-phosphate (n-C14:1) => 1-tetradec-7-enoyl-sn-glycerol 3-phosphate + H+ + Phosphate  (cytosol)
   Genes: WP_004636169.1

243. 1-tetradec-7-enoyl-sn-glycerol 3-phosphate O-acyltransferase (n-C14:1), EC 2.3.1.51
   1-tetradec-7-enoyl-sn-glycerol 3-phosphate + Cis-tetradec-7-enoyl-[acyl-carrier protein] (n-C14:1) => Acyl carrier protein + 1,2-ditetradec-7-enoyl-sn-glycerol 3-phosphate  (cytosol)

244. CDP-diacylglycerol synthetase (n-C14:1), EC 2.7.7.41
   CTP + H+ + 1,2-ditetradec-7-enoyl-sn-glycerol 3-phosphate => CDP-1,2-ditetradec-7-enoylglycerol + Diphosphate  (cytosol)

245. Phosphatidylglycerol synthase (n-C14:1)
   CDP-1,2-ditetradec-7-enoylglycerol + Glycerol 3-phosphate => CMP + H+ + Phosphatidylglycerophosphate (ditetradec-7-enoyl, n-C14:1)  (cytosol)

246. Phosphatidylglycerophosphate transport via ABC system (n-C14:1, periplasm)
   ATP [cytosol] + H2O [cytosol] + Phosphatidylglycerophosphate (ditetradec-7-enoyl, n-C14:1) [cytosol] => ADP [cytosol] + H+ [cytosol] + Phosphate [cytosol] + Phosphatidylglycerophosphate (ditetradec-7-enoyl, n-C14:1) [periplasm]
   Genes: WP_143333084.1 or WP_143333430.1

247. Phosphatidylglycerol phosphate phosphatase (periplasm, n-C14:1)
   H2O + Phosphatidylglycerophosphate (ditetradec-7-enoyl, n-C14:1) => Phosphatidylglycerol (ditetradec-7-enoyl, n-C14:1) + Phosphate  (periplasm)

248. Phospholipase A1 (phosphatidylglycerol, n-C14:1) (periplasm)
   H2O + Phosphatidylglycerol (ditetradec-7-enoyl, n-C14:1) => 2-Acyl-sn-glycero-3-phosphoglycerol (n-C14:1) + H+ + Tetradecenoate (n-C14:1)  (periplasm)

249. 2-Acyl-sn-glycero-3-phosphoglycerol (n-C14:1) transporter via facilitated diffusion (periplasm)
   2-Acyl-sn-glycero-3-phosphoglycerol (n-C14:1) [periplasm] => 2-Acyl-sn-glycero-3-phosphoglycerol (n-C14:1) [cytosol]

250. Lysophospholipase L2 (2-acylglycerophosphoglycerol, n-C14:1)
   2-Acyl-sn-glycero-3-phosphoglycerol (n-C14:1) + H2O => Glycerophosphoglycerol + H+ + Tetradecenoate (n-C14:1)  (cytosol)

251. 2-acyl-glycerophospho-ethanolamine acyltransferase (n-C14:1)
   2-Acyl-sn-glycero-3-phosphoethanolamine (n-C14:1) + ATP + Tetradecenoate (n-C14:1) => AMP + Phosphatidylethanolamine (ditetradec-7-enoyl, n-C14:1) + Diphosphate  (cytosol)

252. Phosphatidylethanolamine transport via ABC system (n-C14:1, periplasm)
   ATP [cytosol] + H2O [cytosol] + Phosphatidylethanolamine (ditetradec-7-enoyl, n-C14:1) [cytosol] => ADP [cytosol] + H+ [cytosol] + Phosphate [cytosol] + Phosphatidylethanolamine (ditetradec-7-enoyl, n-C14:1) [periplasm]
   Genes: WP_143333084.1 or WP_143333430.1

253. Phospholipase A1 (phosphatidylethanolamine, n-C14:1) (periplasm)
   H2O + Phosphatidylethanolamine (ditetradec-7-enoyl, n-C14:1) => 2-Acyl-sn-glycero-3-phosphoethanolamine (n-C14:1) + H+ + Tetradecenoate (n-C14:1)  (periplasm)

254. 2-Acyl-sn-glycero-3-phosphoethanolamine (n-C14:1) transporter via facilitated diffusion (periplasm)
   2-Acyl-sn-glycero-3-phosphoethanolamine (n-C14:1) [periplasm] => 2-Acyl-sn-glycero-3-phosphoethanolamine (n-C14:1) [cytosol]

255. Fatty-acid-CoA ligase (tetradecenoate transport via vectoral Co-A coupling)
   ATP [cytosol] + CoA [cytosol] + H+ [periplasm] + Tetradecenoate (n-C14:1) [periplasm] => AMP [cytosol] + H+ [cytosol] + Diphosphate [cytosol] + Tetradecenoyl-CoA (n-C14:1CoA) [cytosol]
   Genes: WP_112778780.1

256. 3-cis-2-trans-enoyl-CoA isomerase, EC 5.3.3.8
   Tetradecenoyl-CoA (n-C14:1CoA) <=> Trans-Tetradec-2-enoyl-CoA  (cytosol)

257. Fatty-acid-CoA thioesterase (tetradecenoate)
   H2O + Tetradecenoyl-CoA (n-C14:1CoA) => CoA + H+ + Tetradecenoate (n-C14:1)  (cytosol)

258. Phosphatidylglycerol phosphate phosphatase (n-C14:1)
   H2O + Phosphatidylglycerophosphate (ditetradec-7-enoyl, n-C14:1) => Phosphatidylglycerol (ditetradec-7-enoyl, n-C14:1) + Phosphate  (cytosol)

259. Phosphatidylglycerol transport via ABC system (n-C14:1, periplasm)
   ATP [cytosol] + H2O [cytosol] + Phosphatidylglycerol (ditetradec-7-enoyl, n-C14:1) [cytosol] => ADP [cytosol] + H+ [cytosol] + Phosphate [cytosol] + Phosphatidylglycerol (ditetradec-7-enoyl, n-C14:1) [periplasm]
   Genes: WP_143333084.1 or WP_143333430.1

260. Phosphatidate transport via ABC system (n-C14:1, periplasm)
   ATP [cytosol] + H2O [cytosol] + 1,2-ditetradec-7-enoyl-sn-glycerol 3-phosphate [cytosol] => ADP [cytosol] + H+ [cytosol] + Phosphate [cytosol] + 1,2-ditetradec-7-enoyl-sn-glycerol 3-phosphate [periplasm]
   Genes: WP_143333084.1 or WP_143333430.1

261. Phosphatidate phosphatase (periplasmic, n-C14:1)
   H2O + 1,2-ditetradec-7-enoyl-sn-glycerol 3-phosphate => 1,2-Diacyl-sn-glycerol (ditetradec-7-enoyl, n-C14:1) + Phosphate  (periplasm)

262. 1,2 diacylglycerol transport via flipping (periplasm to cytoplasm, n-C14:1)
   1,2-Diacyl-sn-glycerol (ditetradec-7-enoyl, n-C14:1) [periplasm] => 1,2-Diacyl-sn-glycerol (ditetradec-7-enoyl, n-C14:1) [cytosol]

263. Diacylglycerol kinase (n-C14:1)
   1,2-Diacyl-sn-glycerol (ditetradec-7-enoyl, n-C14:1) + ATP => ADP + H+ + 1,2-ditetradec-7-enoyl-sn-glycerol 3-phosphate  (cytosol)
   Genes: WP_111950342.1

264. Acyl-phosphate:glycerol-3-phosphate acyltransferase (C16:0)
   Glycerol 3-phosphate + Hexadecanoyl-phosphate (n-C16:0) => 1-hexadecanoyl-sn-glycerol 3-phosphate + H+ + Phosphate  (cytosol)
   Genes: WP_004636169.1

265. 1-hexadecanoyl-sn-glycerol 3-phosphate O-acyltransferase (n-C16:0), EC 2.3.1.51
   1-hexadecanoyl-sn-glycerol 3-phosphate + Palmitoyl-ACP (n-C16:0ACP) => Acyl carrier protein + 1,2-dihexadecanoyl-sn-glycerol 3-phosphate  (cytosol)

266. CDP-diacylglycerol synthetase (n-C16:0), EC 2.7.7.41
   CTP + H+ + 1,2-dihexadecanoyl-sn-glycerol 3-phosphate => CDP-1,2-dihexadecanoylglycerol + Diphosphate  (cytosol)
   Genes: WP_143333477.1

267. CDPPT160
   CDP-1,2-dihexadecanoylglycerol + Myo-Inositol => CMP + H+ + Phosphatidyl 1D myo inositol  (cytosol)

268. PLCD
   H2O + Phosphatidyl 1D myo inositol => 1,2-Diacyl-sn-glycerol (dihexadecanoyl, n-C16:0) + H+ + 1D-myo-Inositol 1-phosphate  (cytosol)

269. Diacylglycerol kinase (n-C16:0), EC 2.7.1.107
   1,2-Diacyl-sn-glycerol (dihexadecanoyl, n-C16:0) + ATP => ADP + H+ + 1,2-dihexadecanoyl-sn-glycerol 3-phosphate  (cytosol)
   Genes: WP_111950342.1

270. Phosphatidate transport via ABC system (n-C16:0, periplasm)
   ATP [cytosol] + H2O [cytosol] + 1,2-dihexadecanoyl-sn-glycerol 3-phosphate [cytosol] => ADP [cytosol] + H+ [cytosol] + Phosphate [cytosol] + 1,2-dihexadecanoyl-sn-glycerol 3-phosphate [periplasm]
   Genes: WP_143333084.1 or WP_143333430.1

271. Phosphatidate phosphatase (periplasmic, n-C16:0), EC 3.1.3.4
   H2O + 1,2-dihexadecanoyl-sn-glycerol 3-phosphate => 1,2-Diacyl-sn-glycerol (dihexadecanoyl, n-C16:0) + Phosphate  (periplasm)

272. 1,2 diacylglycerol transport via flipping (periplasm to cytoplasm, n-C16:0)
   1,2-Diacyl-sn-glycerol (dihexadecanoyl, n-C16:0) [periplasm] => 1,2-Diacyl-sn-glycerol (dihexadecanoyl, n-C16:0) [cytosol]

273. Phosphatidylglycerol synthase (n-C16:0), EC 2.7.8.5
   CDP-1,2-dihexadecanoylglycerol + Glycerol 3-phosphate => CMP + H+ + Phosphatidylglycerophosphate (dihexadecanoyl, n-C16:0)  (cytosol)

274. Phosphatidylglycerophosphate transport via ABC system (n-C16:0, periplasm)
   ATP [cytosol] + H2O [cytosol] + Phosphatidylglycerophosphate (dihexadecanoyl, n-C16:0) [cytosol] => ADP [cytosol] + H+ [cytosol] + Phosphate [cytosol] + Phosphatidylglycerophosphate (dihexadecanoyl, n-C16:0) [periplasm]
   Genes: WP_143333084.1 or WP_143333430.1

275. Phosphatidylglycerol phosphate phosphatase (periplasm, n-C16:0), EC 3.1.3.27
   H2O + Phosphatidylglycerophosphate (dihexadecanoyl, n-C16:0) => Phosphatidylglycerol (dihexadecanoyl, n-C16:0) + Phosphate  (periplasm)

276. Phospholipase A1 (phosphatidylglycerol, n-C16:0) (periplasm)
   H2O + Phosphatidylglycerol (dihexadecanoyl, n-C16:0) => 2-Acyl-sn-glycero-3-phosphoglycerol (n-C16:0) + H+ + Hexadecanoate (n-C16:0)  (periplasm)

277. 2-Acyl-sn-glycero-3-phosphoglycerol (n-C16:0) transporter via facilitated diffusion (periplasm)
   2-Acyl-sn-glycero-3-phosphoglycerol (n-C16:0) [periplasm] => 2-Acyl-sn-glycero-3-phosphoglycerol (n-C16:0) [cytosol]